Epac1-dependent phospholamban phosphorylation mediates the cardiac response to stresses
Epac1-dependent phospholamban phosphorylation mediates the cardiac response to stresses. Satoshi Okumura, et al. J Clin Invest. 2014 Jun 2;124(6):2785-2801. PMC4038559, F9

Ca2+ stored in the SR is released into the cytosol to activate cardiac muscle contraction and subsequently reaccumulated to promote relaxation. PLN phosphorylation on serine-16 as well as threonine-17 occurs via the EPAC/PLC/PKCε/CaMKII pathway (, ). However, under physiological conditions, PLN phosphorylation on serine-16 by PKA rather than on threonine-17 by CaMKII is the major regulator of Ca2+ cycling in the heart (, ). Our current study indicates that PLN on serine-16 and RyR2 on serine-2808 and serine-2814 are phosphorylated by EPAC1 in addition to and independently of PKA or CaMKII. More importantly, hyperphosphorylation of PLN on serine-16 was recently reported to be associated not only with an increase in cardiac function in young animals (, ), but also with arrhythmia and cardiomyopathy after adrenergic stress, aortic banding, or ischemia (, , ). Our results suggest that Epac1-mediated hyperphosphorylation of PLN and RyR2 might be required for the development of heart failure as well as arrhythmia, in addition to PKA- or CaMKII mediated activation.
